EC 1.14.13.8: flavin-containing monooxygenase (BRENDA) (part 10 of 14)

Source tissue (continued):
- liver; Sus scrofa, Rattus norvegicus, Mesocricetus auratus, Oryctolagus cuniculus, Cavia porcellus, Mus musculus, Homo sapiens, Macaca fascicularis, Camelus dromedarius, Oncorhynchus mykiss, Canis lupus familiaris, Bos taurus [Ziegler 1966, Poulsen 1976, Ziegler 1978, Poulsen 1979a, Prough 1981, Beaty 1981a, Beaty 1981b, Gasser 1990, Lawton 1990, Yamada 1990, Tynes 1985b, Poulsen 1979b, Wu 1995, Overby 1995, Wu 1994, Sadeque 1993, Clement 1996, Dolphin 2000, Adali 1999, Overby 1997, Lattard 2001, Sumizu 1962, Tsutsumi 2004, Reid 2004, Raza 2004]
- liver; further papers [Lee 2003, Wu 2004, Schlenk 2004, Cashman 2005, Elfarra 2005, Parte 2005, Furnes 2005, Krueger 2006b, Borbas 2006b, Zhou 2006, Krueger 2005, Siddens 2008, Klick 2008, Kousba 2007, Yanni 2008, Mitchell 2008, Rodriguez-Fuentes 2008, Novick 2008, Lickteig 2009, Zhang 2009, Novick 2009, Henderson 2008, Aktas 2009, Lee 2009, Novick 2010]
- liver; further papers [Capolongo 2010, Celius 2010, Fedejko-Kap 2011, Catucci 2017, Siddens 2014, Fennema 2016, Tanino 2017, Taniguchi-Takizawa 2015, Liao 2016, El-Serafi 2017, Catucci 2018, Chen 2019, Taniguchi-Takizawa 2021, Catucci 2019, Matsumoto 2021]
- liver (FMO activity is substantial in the liver microsomes of one-day-old neonatal pigs. This activity increases rapidly in 2 weeks of growth and then remains high. The highest porcine hepatic FMO activity is detected at the age of 20 weeks. Since both liver and body weight increase during the growth of pigs, the growth impact on the hepatic FMO activity is also assessed using in vivo intrinsic clearance of benzydamine N-oxidation at different ages. Although the highest in vivo intrinsic clearance is still at around 2-5 weeks age, the clearance is reduced at age of 20 weeks obviously); Sus scrofa [Hu 2018]
- liver (FMO1 is expressed primarily in the kidney and the fetal liver); Homo sapiens [Hai 2009]
- liver (FMO1 is the major isozyme in liver); Homo sapiens, Rattus norvegicus [Mitchell 2008]
- liver (FMO1, FMO3, and FMO5); Mus musculus [Zhang 2007]
- liver (FMO3 and FMO5 are the predominant FMO forms in adult liver); Homo sapiens [Reddy 2010]
- liver (FMO3 is the major FMO); Homo sapiens [Ryu 2004]
- liver (FMO4 occurs in lobular distribution); Rattus norvegicus [Novick 2009]
- liver (adult and fetal); Homo sapiens [Phillips 2008]
- liver (adult liver); Homo sapiens [Lang 1998]
- liver (birth is necessary but not sufficient for FMO3 onset in the liver, it occurs between week 3 and 10 after birth); Homo sapiens [Phillips 2007a]
- liver (expression analysis of FMO3 in liver and after treatment with conjugated linoleic acid isomers); Mus musculus [Rasooly 2007]
- liver (expression of the FMO1 gene is not silenced postnatally in liver and kidney); Mus musculus [Shephard 2007]
- liver (expression of the FMO1 gene is silenced postnatally in liver); Homo sapiens [Shephard 2007]
- liver (fetal and adult); Homo sapiens [Phillips 2007a]
- liver (high level expression in adult liver); Homo sapiens [Phillips 2007a]
- liver (highest expression of FMO1 in the perivenous region); Rattus norvegicus [Novick 2009]
- liver (highest expression of FMO3 in the perivenous region); Rattus norvegicus [Novick 2009]
- liver (human FMO3 protein is predominantly expressed in the liver); Homo sapiens [Shimizu 2021]
- liver (in human fetal liver, the major isozyme is FMO1); Homo sapiens [Henderson 2008]
- liver (isoforms FMO1, FMO3 and FMO5); Mus musculus [Phillips 2017]
- liver (isoforms FMO3 and FMO5); Homo sapiens [Phillips 2017]
- liver (isozyme FMO1); Sus scrofa [Krueger 2005]
- liver (isozyme FMO3); Ovis aries, Homo sapiens [Demirdoegen 2005, Krueger 2005]
- liver (low level of tamoxifen N-oxide production in human liver microsomes may be explained by the kinetics of FMO1 versus FMO3, isozyme expression pattern, overview, fetal liver expresses only isozyme FMO1); Homo sapiens [Krueger 2006b]
- liver (male and female); Homo sapiens [Elfarra 2005]
- liver (most abundantly expressed); Macaca fascicularis [Uno 2013]
- liver (no expression of FMO1, but of FMO4); Homo sapiens [Novick 2009]
- liver (predominantly); Mus musculus [Chiba 1988]
- lung; Mus musculus, Oryctolagus cuniculus, Rattus norvegicus, Homo sapiens, Canis lupus familiaris [Tynes 1985a, Guan 1991, Lawton 1990, Tynes 1985b, Chiba 1988, Elfarra 2005, Siddens 2008, Phillips 2008, Mitchell 2008, Lickteig 2009, Henderson 2008, Siddens 2014]
- lung (FMO2 mainly); Homo sapiens [Phillips 2007a]
- lung (high expression of isozyme FMO2); Mus musculus, Rattus norvegicus, Sus scrofa [Krueger 2006b]
- lung (isoform FMO2); Homo sapiens [Phillips 2017]
- lung (isoforms FMO1 and FMO2); Mus musculus [Phillips 2017]
- lung (isozyme FMO2); Homo sapiens [Krueger 2005]
- lung (isozyme FMO2 is expressed at high levels in lung); Homo sapiens [Henderson 2008]
- lung (low expression of isozyme FMO2); Homo sapiens [Krueger 2006b]
- lung (lung isozyme FMO2); Oryctolagus cuniculus [Krueger 2005]
- myocardium (FMO1, expression profiling in tissue from patients with atrial fibrillation); Homo sapiens [Phillips 2007a]
- NHEK cell; Homo sapiens [Vyas 2006]
- pancreas; Homo sapiens [Krueger 2006b]
- prostate gland; Homo sapiens [Phillips 2007a]
- recombinant FMO1; Homo sapiens [Driscoll 2010]
- renal collecting tubule; Rattus norvegicus [Novick 2009]
- renal glomerulus; Rattus norvegicus [Novick 2009]
- renal medulla; Rattus norvegicus [Novick 2009]
- root; Eutrema halophilum, Arabidopsis thaliana [Gao 2009, Kong 2016]
- seedling; Eutrema halophilum [Gao 2009]
- skeletal muscle; Homo sapiens [Phillips 2007a]
- skin; Homo sapiens [Krueger 2006b]
- small intestine; Homo sapiens [Furnes 2005, Phillips 2008]
- spinal cord (reduced expression in amyotrophic lateral sclerosis); Homo sapiens [Phillips 2008]
- stamen; Arabidopsis thaliana [Kong 2016]
- subcutaneous fat; Homo sapiens [Krueger 2006b]
- thyroid gland; Sus scrofa [Paterson 1983]
- urine; Homo sapiens [Cashman 1999]
- uterus; Rattus norvegicus [Krueger 2006b]
- vascular tissue; Arabidopsis thaliana [Kong 2016]

Post-translational modification:
- glycoprotein (FMO1 is selectively N-glycosylated at Asn120, N-glycosylation is not essential for functional activity); Homo sapiens [Cashman 2005]
- glycoprotein (amino acid analysis); Sus scrofa [Wu 1994]

Variants:
- C-terminal truncation of 26 amino acids and and a double Ser substitutio of isozyme FMO2 enhances the enzyme solubility and reduce hydrophobicity required for efficient enzyme crystallization, overview; Oryctolagus cuniculus [Krueger 2006a]
- FMO3 is highly polymorphic, with as many as 15 nonsynonymous single nucleotide polymorphisms identified, many of which are present at relatively high frequency, several single nucleotide polymorphisms cause loss of function mutation of FMO3 resulting in trimethylaminuria or fish-odor-syndrome, the mutant enzymes are incapable of metabolizing trimethylamine to its non-odorous N-oxide, haplotypes and phenotypes, overview; Homo sapiens [Phillips 2008]
- an Arabidopsis FMO1 knockout line is fully impaired in the establishment of systemic acquired resistance, SAR, triggered by virulent bacteria, loss of SAR in the FMO1 mutants is accompanied by the inability to initiate systemic accumulation of salicylic acid and systemic expression of diverse defense related genes, overview, fmo1mutation does not significantly affect local disease resistance toward virulent or avirulent bacteria in native plants; Arabidopsis thaliana [Mishina 2006]
- construction of Fmo1-/-, 2-/-, and 4-/- knockout mutants, 1D 1H NMR spectroscopy to compare the urinary metabolite profiles of the knockout-mouse line and wild-type animals, metabolic profiles of hypotaurine and taurine in wild-type and mutant mice' urine samples, overview; Mus musculus [Veeravalli 2020]
- construction of fmo1 defective mutants, FMO1 mutations specifically affects the EDS1 pathway, defects in Arabidopsis fmo1 mutants are not coupled to SA accumulation, reduced pathogen defense, phenotype, analysis of fmo1 and nudt7 mutants alone or in combination with sid2-1, a mutation that severely depletes pathogen-induced salicylic acid production, points to salicylic acid-independent functions of FMO1 and NUDT7 in EDS1-conditioned disease resistance and cell death, overview; Arabidopsis thaliana [Bartsch 2006]
- determination and analysis of frequencies of 18 FMO3 single-nucleotide polymorphisms in 202 Hispanics of Mexican descent, 201 African Americans, and 200 non-Latino whites, synonymous mutations, and hypomorphic haplotypes, overview; Homo sapiens [Koukouritaki 2007]
- effects of genetic variants of isozyme FMO3 on N- and S-oxygenation activities, genotype-phenotype studies, overview; Homo sapiens [Shimizu 2007a]
- enzyme activity analysis using a simple but functional and stable enzyme-electrode system based on a glassy carbon electrode with human flavin-containing monooxygenase isoform 3 entrapped in a gel cross-linked with bovine serum albumin by glutaraldehyde, method development and evaluation, overview; Homo sapiens [Castrignano 2010]
- generation of humanized-liver TK-NOG mice, chimeric mice, in which more than 90% of liver cells are estimated to have been replaced with human hepatocytes, interactions between FMO substrates in humanized-liver mice, overview. Administered itopride (10 mg/kg) is extensively oxygenated to its N-oxide in humanized-liver mouse plasma. The area under the concentration-time curve of itopride N-oxide is 15fold that of itopride in humanize-liver mice; Homo sapiens [Shimizu 2021]
- generation of truncated forms of wild-type and mutant enzymes, the 17 amino acid truncation at the C-terminal of FMO3 results in a more soluble protein, the truncated enzymes are better catalysts than the full-length proteins. The truncated enzymes are not only fully active, but also have a higher vmax compared to their full-length counterparts, the latter observation might be the result of their higher solubility. The mutations have no major effect on the interaction of the FAD cofactor with the protein; Homo sapiens [Bortolussi 2021]
- genotyping of FMO3 in a Japanese cohort, missense and nonsense mutations, overview; Homo sapiens [Shimizu 2007b]
- identification and analysis of 18 mutations of FMO3 genes from 134 AfricanAmericans and 129 Caucasians from the United States, missense and nonsense nucleotide substitutions, and polymorphic variants of the gene, both involved in development of trimethylaminuria, TMAU, interindividual variability in the expression of FMO3 may affect drug and exogenous chemical metabolism in the liver and other tissues, clinical relevance of the polymorphisms, overview; Homo sapiens [Zhou 2006]
- isolation of a dominant, gain-of-function phenotype FMO1-3D mutant, insertion at At1g19260 and towards the At1g19250 locus, from Arabidopsis thaliana, using activation tagging in the Arabidopsis Col-0 rps2-101C background, the mutant shows virtually no symptoms after inoculation with virulent Pseudomonas syringae pv. tomato DC3000 bacteria and downy mildew-causing pathogen Hyaloperonospora parasitica due to overexpression of class 3 FMO, overview, overexpression of the FMO1 cDNA, under control of the 35S CaMV promoter in independent transgenic Col-0 lines, leads to the same phenotype, progeny from crosses of the FMO1-3D mutant with the NahG transgenic line show that the enhanced basal resistance phenotype is dependent on the accumulation of salicylic acid, the R-gene-mediated defence physiology is not compromised by FMO1 overexpression, T-DNA insertion into the FMO1 gene resulted in enhances the susceptibility to virulent Pseudomonas and Hyaloperonospora parasitica, phenotypes, overview; Arabidopsis thaliana [Koch 2006]
- most humans are homozygous for a nonsense mutation that inactivates FMO2. But a substantial proportion of sub-Saharan Africans express functional FMO2 and, thus, are predicted to respond differently to drugs and other foreign chemicals; Homo sapiens [Phillips 2008]
- naturally occuring mutations, including silent mutations, genotyping, overview; Homo sapiens [Phillips 2007a]
- occuring single nucleotide polymorphisms are associated with dramatic functional differences in selective functional enzyme activity, overview; Homo sapiens [Cashman 2005]
- preparation of self-sufficient monooxygenases by covalent coupling of mFMO with the soluble NADPHregenerating phosphite dehydrogenase, PTDH, from Pseudomonas stutzeri using a codon-optimized gene encoding a His-tagged and thermostable PTDH mutant as fusion partner. The bifunctional biocatalyst is able to use phosphite as a cheap and sacrificial substrate for recycling NADPH; Methylophaga sp. [Rioz-Martinez 2011]
- the HepG2 model is suitable for the study of FMO3 regulation, deletion analysis of FMO3/luciferase reporter constructs, domains A-I, and specific transcription factor responsive elements identified by DNA-protein binding reactions and site-directed mutagenesis of FMO3 reporter constructs, functional analysis of the FMO3 HNF3, and C/EBP elements, FMO3 promoter analysis, overview; Homo sapiens [Klick 2008]
- three of the five expressed human FMO genes, FMO1, FMO2 and FMO3, exhibit genetic polymorphisms, overview; Homo sapiens [Krueger 2005]

References:
[Ziegler 1966] Ziegler, D.M.; Pettit, F.H. Microsomal oxidases. I. The isolation and dialkylarylamine oxygenase activity of pork liver microsomes (1966), Biochemistry, 5, 2932-2938.
[Poulsen 1976] Poulsen, L.L.; Sofer, S.S.; Ziegler, D.M. Properties and applications of an immobilized mixed-function hepatic drug oxidase (1976), Methods Enzymol., 44, 849-856.
[Ziegler 1978] Ziegler, D.M.; Poulsen, L.L. Hepatic microsomal mixed-function amine oxidase (1978), Methods Enzymol., 52, 142-151.
[Poulsen 1979a] Poulsen, L.L.; Ziegler, D.M. The liver microsomal FAD-containing monooxygenase. Spectral characterization and kinetic studies (1979), J. Biol. Chem., 254, 6449-6455.
[Tynes 1985a] Tynes, R.E.; Sabourin, P.J.; Hodgson, E. Identification of distinct hepatic and pulmonary forms of microsomal flavin-containing monooxygenase in the mouse and rabbit (1985), Biochem. Biophys. Res. Commun., 126, 1069-1075.
[Prough 1981] Prough, R.A.; Freeman, P.C.; Hines, R.N. The oxidation of hydrazine derivatives catalyzed by the purified liver microsomal FAD-containing monooxygenase (1981), J. Biol. Chem., 256, 4178-4184.
[Beaty 1981a] Beaty, N.B.; Ballou, D.P. The reductive half-reaction of liver microsomal FAD-containing monooxygenase (1981), J. Biol. Chem., 256, 4611-4618.
[Beaty 1981b] Beaty, N.B.; Ballou, D.P. The oxidative half-reaction of liver microsomal FAD-containing monooxygenase (1981), J. Biol. Chem., 256, 4619-4625.
[Guan 1991] Guan, S.; Falick, A.M.; Williams, D.E.; Cashman, J.R. Evidence for complex formation between rabbit lung flavin-containing monooxygenase and calreticulin (1991), Biochemistry, 30, 9892-9900.
[Gasser 1990] Gasser, R.; Tynes, R.E.; Lawton, M.P.; Korsmeyer, K.K.; Ziegler, D.M.; Philpot, R.M. The flavin-containing monooxygenase expressed in pig liver: primary sequence, distribution, and evidence for a single gene (1990), Biochemistry, 29, 119-124.
[Lawton 1990] Lawton, M.P.; Gasser, R.; Tynes, R.E.; Hodgson, E.; Philpot, R.M. The flavin-containing monooxygenase enzymes expressed in rabbit liver and lung are products of related but distinctly different genes (1990), J. Biol. Chem., 265, 5855-5861.
[Yamada 1990] Yamada, H.; Yuno, K.; Oguri, K.; Yoshimura, H. Multiplicity of liver microsomal flavin-containing monooxygenase in the guinea pig: its purification and characterization (1990), Arch. Biochem. Biophys., 280, 305-312.
[Tynes 1985b] Tynes, R.E.; Hodgson, E. Catalytic activity and substrate specificity of the flavin-containing monooxygenase in microsomal systems: characterization of the hepatic, pulmonary and renal enzymes of the mouse, rabbit, and rat (1985), Arch. Biochem. Biophys., 240, 77-93.
[Poulsen 1979b] Poulsen, L.L.; Hyslop, R.M.; Ziegler, D.M. S-Oxygenation of N-substituted thioureas catalyzed by the pig liver microsomal FAD-containing monooxygenase (1979), Arch. Biochem. Biophys., 198, 78-88.
[Paterson 1983] Paterson, J.R.; Hood, H.T.; Skellern, G.G. The role of porcine thyroid peroxidase and FAD-containing monooxygenase in the metabolism of 1-methyl-2-thioimidazole (methimazole) (1983), Biochem. Biophys. Res. Commun., 116, 449-455.
[Wu 1995] Wu, R.F.; Ichikawa, Y. An essential lysyl residue (Lys208) in the substrate-binding site of porcine FAD-containing monooxygenase (1995), Eur. J. Biochem., 229, 749-753.
[Cashman 1999] Cashman, J.R.; Xiong, Y.; Lin, J.; Verhagen, H.; van Poppel, G.; van Bladeren, P.J.; Larsen-Su, S.; Williams, D. In vitro and in vivo inhibition of human flavin-containing monooxygenase form 3 (FMO3) in the presence of dietary indoles (1999), Biochem. Pharmacol., 58, 1047-1055.
[Overby 1995] Overby, L.H.; Buckpitt, A.R.; Lawton, M.P.; Atta-Asafo-Adjei, E.; Schulze, J.; Philpot, R.M. Characterization of flavin-containing monooxygenase 5 (FMO5) cloned from human and guinea pig: evidence that the unique catalytic properties of FMO5 are not confined to the rabbit ortholog (1995), Arch. Biochem. Biophys., 317, 275-284.
[Wu 1994] Wu, R.F.; Ichikawa, Y. Characteristic properties and kinetic analysis with neurotoxins of porcine FAD-containing monooxygenase (1994), Biochim. Biophys. Acta, 1208, 204-210.
[Sadeque 1993] Sadeque, A.J.M.; Thummel, K.E.; Rettie, A.E. Purification of macacque liver flavin-containing monooxygenase: A form of the enzyme related immunochemically to an isoenzyme expressed selectively in adult human liver (1993), Biochim. Biophys. Acta, 1162, 127-134.
[Clement 1996] Clement, B.; Weide, M.; Ziegler, D.M. Inhibition of purified and membrane-bound flavin-containing monooxygenase 1 by (N,N-dimethylamino)stilbene carboxylates (1996), Chem. Res. Toxicol., 9, 599-604.
[Dolphin 2000] Dolphin, C.T.; Janmohamed, A.; Smith, R.L.; Shephard, E.A.; Phillips, I.R. Compound heterozygosity for missense mutations in the flavin-containing monooxygenase 3 (FMO3) gene in patients with fish-odour syndrome (2000), Pharmacogenetics, 10, 799-807.
[Adali 1999] Adali, O.; Carver, G.C.; Philpot, R.M. The effect of arginine-428 mutation on modulation of activity of human liver flavin monooxygenase 3 (FMO3) by imipramine and chlorpromazine (1999), Exp. Toxicol. Pathol., 51, 271-276.
[Overby 1997] Overby, L.H.; Carver, G.C.; Philpot, R.M. Quantitation and kinetic properties of hepatic microsomal and recombinant flavin-containing monooxygenases 3 and 5 from humans (1997), Chem. Biol. Interact., 106, 29-45.
[Lattard 2001] Lattard, V.; Buronfosse, T.; Lachuer, J.; Longin-Sauvageon, C.; Moulin, C.; Benoit, E. Cloning, sequencing, tissue distribution, and heterologous expression of rat flavin-containing monooxygenase 3 (2001), Arch. Biochem. Biophys., 391, 30-40.
[Sumizu 1962] Sumizu, K. Oxidation of hypotaurine in rat liver (1962), Biochim. Biophys. Acta, 63, 210 - 212.
[Chiba 1988] Chiba, K.; Kubota, E.; Miyakawa, T.; Kato, Y.; Ishizaki, T. Characterization of hepatic microsomal metabolism as an in vivo detoxication pathway of 1-methyl-4-phenyl-1,2,3,6-tetrahydropyridine in mice (1988), J. Pharmacol. Exp. Ther., 246, 1108-1115.
[Tsutsumi 2004] Tsutsumi, H.; Katagi, M.; Nishikawa, M.; Tsuchihashi, H.; Kasuya, F.; Igarashi, K. In vitro confirmation of selegiline N-oxidation by flavin-containing monooxygenase in rat microsome using LC-ESI MS (2004), Biol. Pharm. Bull., 27, 1572-1575.
[Reid 2004] Reid, J.M.; Walker, D.L.; Miller, J.K.; Benson, L.M.; Tomlinson, A.J.; Naylor, S.; Blajeski, A.L.; LoRusso, P.M.; Ames, M.M. The metabolism of pyrazoloacridine (NSC 366140) by cytochromes P450 and flavin monooxygenase in human liver microsomes (2004), Clin. Cancer Res., 10, 1471-1480.
[Raza 2004] Raza, H.; Bhagwat, S.V.; John, A. Flavin-containing monooxygenase activity in camel tissues: comparison with rat and human liver enzymes (2004), Comp. Biochem. Physiol. C, 139, 289-293.
[Lee 2003] Lee, J.K.; Kang, J.H.; Cha, Y.N.; Chung, W.G.; Park, C.S. Alteration of substrate specificity by common variants, E158K/E308G and V257M, in human hepatic drug-metabolizing enzyme, flavin-containing monooxygenase 3 (2003), Korean J. Physiol. Pharmacol., 7, 157-162.
[Wu 2004] Wu, R.F.; Liao, C.X.; Tomita, S.; Ichikawa, Y.; Terada, L.S. Porcine FAD-containing monooxygenase metabolizes lidocaine, bupivacaine and propranolol in vitro (2004), Life Sci., 75, 1011-1019.
[Ryu 2004] Ryu, S.D.; Yi, H.G.; Cha, Y.N.; Kang, J.H.; Kang, J.S.; Jeon, Y.C.; Park, H.K.; Yu, T.M.; Lee, J.N.; Park, C.S. Flavin-containing monooxygenase activity can be inhibited by nitric oxide-mediated S-nitrosylation (2004), Life Sci., 75, 2559-2572.
[Schlenk 2004] Schlenk, D.; Yeung, C.; Rettie, A. Unique monooxygenation pattern indicates novel flavin-containing monooxygenase in liver of rainbow trout (2004), Mar. Environ. Res., 58, 499-503.
[Krueger 2006a] Krueger, S.K.; Siddens, L.K.; Henderson, M.C.; VanDyke, J.E.; Karplus, P.A.; Pereira, C.B.; Williams, D.E. C-terminal truncation of rabbit flavin-containing monooxygenase isoform 2 enhances solubility (2006), Arch. Biochem. Biophys., 450, 149-156.
[Cashman 2005] Cashman, J.R. Some distinctions between flavin-containing and cytochrome P450 monooxygenases (2005), Biochem. Biophys. Res. Commun., 338, 599-604.
[Elfarra 2005] Elfarra, A.A.; Krause, R.J. Potential roles of flavin-containing monooxygenases in sulfoxidation reactions of L-methionine, N-acetyl-L-methionine and peptides containing L-methionine (2005), Biochim. Biophys. Acta, 1703, 183-189.
[Rasooly 2007] Rasooly, R.; Kelley, D.S.; Greg, J.; Mackey, B.E. Dietary trans 10, cis 12-conjugated linoleic acid reduces the expression of fatty acid oxidation and drug detoxification enzymes in mouse liver (2007), Br. J. Nutr., 97, 58-66.
[Demirdoegen 2005] Demirdoegen, B.C.; Adali, O. Characterization and modulation by drugs of sheep liver microsomal flavin monooxygenase activity (2005), Cell Biochem. Funct., 23, 245-251.
[Parte 2005] Parte, P.; Kupfer, D. Oxidation of tamoxifen by human flavin-containing monooxygenase (FMO) 1 and FMO3 to tamoxifen-N-oxide and its novel reduction back to tamoxifen by human cytochromes P450 and hemoglobin (2005), Drug Metab. Dispos., 33, 1446-1452.
[Furnes 2005] Furnes, B.; Schlenk, D. Extrahepatic metabolism of carbamate and organophosphate thioether compounds by the flavin-containing monooxygenase and cytochrome P450 systems (2005), Drug Metab. Dispos., 33, 214-218.
[Shimizu 2007a] Shimizu, M.; Yano, H.; Nagashima, S.; Murayama, N.; Zhang, J.; Cashman, J.R.; Yamazaki, H. Effect of genetic variants of the human flavin-containing monooxygenase 3 on N- and S-oxygenation activities (2007), Drug Metab. Dispos., 35, 328-330.
[Krueger 2006b] Krueger, S.K.; Vandyke, J.E.; Williams, D.E.; Hines, R.N. The role of flavin-containing monooxygenase (FMO) in the metabolism of tamoxifen and other tertiary amines (2006), Drug Metab. Rev., 38, 139-147.
[Borbas 2006b] Borbas, T.; Benko, B.; Dalmadi, B.; Szabo, I.; Tihanyi, K. Insulin in flavin-containing monooxygenase regulation. Flavin-containing monooxygenase and cytochrome P450 activities in experimental diabetes (2006), Eur. J. Pharm. Sci., 28, 51-58.
[Vyas 2006] Vyas, P.M.; Roychowdhury, S.; Koukouritaki, S.B.; Hines, R.N.; Krueger, S.K.; Williams, D.E.; Nauseef, W.M.; Svensson, C.K. Enzyme-mediated protein haptenation of dapsone and sulfamethoxazole in human keratinocytes: II. Expression and role of flavin-containing monooxygenases and peroxidases (2006), J. Pharmacol. Exp. Ther., 319, 497-505.
[Koukouritaki 2007] Koukouritaki, S.B.; Poch, M.T.; Henderson, M.C.; Siddens, L.K.; Krueger, S.K.; VanDyke, J.E.; Williams, D.E.; Pajewski, N.M.; Wang, T.; Hines, R.N. Identification and functional analysis of common human flavin-containing monooxygenase 3 genetic variants (2007), J. Pharmacol. Exp. Ther., 320, 266-273.
[Zhou 2006] Zhou, J.; Shephard, E.A. Mutation, polymorphism and perspectives for the future of human flavin-containing monooxygenase 3 (2006), Mutat. Res., 612, 165-171.
[Krueger 2005] Krueger, S.K.; Williams, D.E. Mammalian flavin-containing monooxygenases: structure/function, genetic polymorphisms and role in drug metabolism (2005), Pharmacol. Ther., 106, 357-387.
[Bartsch 2006] Bartsch, M.; Gobbato, E.; Bednarek, P.; Debey, S.; Schultze, J.L.; Bautor, J.; Parker, J.E. Salicylic acid-independent enhanced disease susceptibility1 signaling in Arabidopsis immunity and cell death is regulated by the monooxygenase FMO1 and the Nudix hydrolase NUDT7 (2006), Plant Cell, 18, 1038-1051.
[Koch 2006] Koch, M.; Vorwerk, S.; Masur, C.; Sharifi-Sirchi, G.; Olivieri, N.; Schlaich, N.L. A role for a flavin-containing mono-oxygenase in resistance against microbial pathogens in Arabidopsis (2006), Plant J., 47, 629-639.
[Mishina 2006] Mishina, T.E.; Zeier, J. The Arabidopsis flavin-dependent monooxygenase FMO1 is an essential component of biologically induced systemic acquired resistance (2006), Plant Physiol., 141, 1666-1675.
[Shephard 2007] Shephard, E.A.; Chandan, P.; Stevanovic-Walker, M.; Edwards, M.; Phillips, I.R. Alternative promoters and repetitive DNA elements define the species-dependent tissue-specific expression of the FMO1 genes of human and mouse (2007), Biochem. J., 406, 491-499.
[Siddens 2008] Siddens, L.K.; Henderson, M.C.; Vandyke, J.E.; Williams, D.E.; Krueger, S.K. Characterization of mouse flavin-containing monooxygenase transcript levels in lung and liver, and activity of expressed isoforms (2008), Biochem. Pharmacol., 75, 570-579.
[Klick 2008] Klick, D.E.; Shadley, J.D.; Hines, R.N. Differential regulation of human hepatic flavin containing monooxygenase 3 (FMO3) by CCAAT/enhancer-binding protein beta (C/EBPbeta) liver inhibitory and liver activating proteins (2008), Biochem. Pharmacol., 76, 268-278.
[Phillips 2007a] Phillips, I.R.; Francois, A.A.; Shephard, E.A. The flavin-containing monooxygenases (FMOs): genetic variation and its consequences for the metabolism of therapeutic drugs (2007), Curr. Pharmacogenomics, 5, 292-313.
[Kousba 2007] Kousba, A.; Soll, R.; Yee, S.; Martin, M. Cyclic conversion of the novel Src kinase inhibitor [7-(2,6-dichloro-phenyl)-5-methyl-benzo[1,2,4]triazin-3-yl]-[4-(2-pyrrolidin-1-yl-ethoxy)-phenyl]-amine (TG100435) and Its N-oxide metabolite by flavin-containing monoxygenases and cytochrome P450 reduct (2007), Drug Metab. Dispos., 35, 2242-2251.
[Yanni 2008] Yanni, S.B.; Annaert, P.P.; Augustijns, P.; Bridges, A.; Gao, Y.; Benjamin, D.K.; Thakker, D.R. Role of flavin-containing monooxygenase in oxidative metabolism of voriconazole by human liver microsomes (2008), Drug Metab. Dispos., 36, 1119-1125.
[Shimizu 2007b] Shimizu, M.; Tomioka, S.; Murayama, N.; Yamazaki, H. Missense and nonsense mutations of the flavin-containing monooxygenase 3 gene in a Japanese cohort (2007), Drug Metab. Pharmacokinet., 22, 61-64.
[Zhang 2007] Zhang, J.; Cerny, M.A.; Lawson, M.; Mosadeghi, R.; Cashman, J.R. Functional activity of the mouse flavin-containing monooxygenase forms 1, 3, and 5 (2007), J. Biochem. Mol. Toxicol., 21, 206-215.
[Phillips 2008] Phillips, I.R.; Shephard, E.A. Flavin-containing monooxygenases: mutations, disease and drug response (2008), Trends Pharmacol. Sci., 29, 294-301.
[Mitchell 2008] Mitchell, S. Flavin mono-oxygenase (FMO) - The other oxidase (2008), Curr. Drug Metab., 9, 280-284.
[Rodriguez-Fuentes 2008] Rodriguez-Fuentes, G.; Aparicio-Fabre, R.; Li, Q.; Schlenk, D. Osmotic regulation of a novel flavin-containing monooxygenase in primary cultured cells from rainbow trout (Oncorhynchus mykiss) (2008), Drug Metab. Dispos., 36, 1212-1217.
[Novick 2008] Novick, R.M.; Elfarra, A.A. Purification and characterization of flavin-containing monooxygenase isoform 3 from rat kidney microsomes (2008), Drug Metab. Dispos., 36, 2468-2474.
[Lickteig 2009] Lickteig, A.J.; Riley, R.; Melton, R.J.; Reitz, B.A.; Fischer, H.D.; Stevens, J.C. Expression and characterization of functional dog flavin-containing monooxygenase 3 (2009), Drug Metab. Dispos., 37, 1987-1990.
[Zhang 2009] Zhang, J.; Chaluvadi, M.R.; Reddy, R.; Motika, M.S.; Richardson, T.A.; Cashman, J.R.; Morgan, E.T. Hepatic flavin-containing monooxygenase gene regulation in different mouse inflammation models (2009), Drug Metab. Dispos., 37, 462-468.
[Hai 2009] Hai, X.; Adams, E.; Hoogmartens, J.; Van Schepdael, A. Enantioselective in-line and off-line CE methods for the kinetic study on cimetidine and its chiral metabolites with reference to flavin-containing monooxygenase genetic isoforms (2009), Electrophoresis, 30, 1248-1257.
[Novick 2009] Novick, R.M.; Mitzey, A.M.; Brownfield, M.S.; Elfarra, A.A. Differential localization of flavin-containing monooxygenase (FMO) isoforms 1, 3, and 4 in rat liver and kidney and evidence for expression of FMO4 in mouse, rat, and human liver and kidney microsomes (2009), J. Pharmacol. Exp. Ther., 329, 1148-1155.
[Gao 2009] Gao, Q.; Gao, F.; Wang, R.; Zhang, J. Molecular cloning, expression, and polyclonal antibody production of a novel flavin-containing monooxygenase from Thellungiella halophila (2009), Plant Mol. Biol. Rep., 27, 94-101.
[Henderson 2008] Henderson, M.C.; Siddens, L.K.; Morre, J.T.; Krueger, S.K.; Williams, D.E. Metabolism of the anti-tuberculosis drug ethionamide by mouse and human FMO1, FMO2 and FMO3 and mouse and human lung microsomes (2008), Toxicol. Appl. Pharmacol., 233, 420-427.
[Aktas 2009] Aktas, D.; Can Demirdögen, B.; Adali, O. Metabolism of methimazole by bovine liver microsomal flavine monooxygenase: modulation by imipramine and chlorpromazine, comparison with sheep enzyme (2009), Turk. J. Biochem., 34, 44-50.
[Lee 2009] Lee, S.K.; Kang, M.J.; Jin, C.; In, M.K.; Kim, D.H.; Yoo, H.H. Flavin-containing monooxygenase 1-catalysed N,N-dimethylamphetamine N-oxidation (2009), Xenobiotica, 39, 680-686.
[Castrignano 2010] Castrignano, S.; Sadeghi, S.J.; Gilardi, G. Electro-catalysis by immobilised human flavin-containing monooxygenase isoform 3 (hFMO3) (2010), Anal. Bioanal. Chem., 398, 1403-1409.
[Novick 2010] Novick, R.; Vezina, C.; Elfarra, A. Isoform distinct time-, dose-, and castration-dependent alterations in flavin-containing monooxygenase expression in mouse liver after 2,3,7,8-tetrachlorodibenzo-p-dioxin treatment (2010), Biochem. Pharmacol., 79, 1345-1351.
[Driscoll 2010] Driscoll, J.P.; Aliagas, I.; Harris, J.J.; Halladay, J.S.; Khatib-Shahidi, S.; Deese, A.; Segraves, N.; Khojasteh-Bakht, S.C. Formation of a quinoneimine intermediate of 4-fluoro-N-methylaniline by FMO1: carbon oxidation plus defluorination (2010), Chem. Res. Toxicol., 23, 861-863.
[Reddy 2010] Reddy, R.R.; Ralph, E.C.; Motika, M.S.; Zhang, J.; Cashman, J.R. Characterization of human flavin-containing monooxygenase (FMO) 3 and FMO5 expressed as maltose-binding protein fusions (2010), Drug Metab. Dispos., 38, 2239-2245.
[Capolongo 2010] Capolongo, F.; Santi, A.; Anfossi, P.; Montesissa, C. Benzydamine as a useful substrate of hepatic flavin-containing monooxygenase activity in veterinary species (2010), J. Vet. Pharmacol. Ther., 33, 341-346.
[Rioz-Martinez 2011] Rioz-Martinez, A.; Kopacz, M.; de Gonzalo, G.; Torres Pazmino, D.E.; Gotor, V.; Fraaije, M.W. Exploring the biocatalytic scope of a bacterial flavin-containing monooxygenase (2011), Org. Biomol. Chem., 9, 1337-1341.
[Celius 2010] Celius, T.; Pansoy, A.; Matthews, J.; Okey, A.B.; Henderson, M.C.; Krueger, S.K.; Williams, D.E. Flavin-containing monooxygenase-3: induction by 3-methylcholanthrene and complex regulation by xenobiotic chemicals in hepatoma cells and mouse liver (2010), Toxicol. Appl. Pharmacol., 247, 60-69.
[Lang 1998] Lang, D.H.; Yeung, C.K.; Peter, R.M.; Ibarra, C.; Gasser, R.; Itagaki, K.; Philpot, R.M.; Rettie, A.E. Isoform specificity of trimethylamine N-oxygenation by human flavin-containing monooxygenase (FMO) and P450 enzymes: selective catalysis by FMO3 (1998), Biochem. Pharmacol., 56, 1005-1012.
[Fedejko-Kap 2011] Fedejko-Kap, B.; Niemira, M.; Radominska-Pandya, A.; Mazerska, Z. Flavin monooxygenases, FMO1 and FMO3, not cytochrome P450 isoenzymes, contribute to metabolism of anti-tumour triazoloacridinone, C-1305, in liver microsomes and HepG2 cells (2011), Xenobiotica, 41, 1044-1055.
[Uno 2013] Uno, Y.; Shimizu, M.; Yamazaki, H. Molecular and functional characterization of flavin-containing monooxygenases in cynomolgus macaque (2013), Biochem. Pharmacol., 85, 1837-1847.
[Catucci 2017] Catucci, G.; Polignano, I.; Cusumano, D.; Medana, C.; Gilardi, G.; Sadeghi, S.J. Identification of human flavin-containing monooxygenase 3 substrates by a colorimetric screening assay (2017), Anal. Biochem., 522, 46-52 .
[Siddens 2014] Siddens, L.K.; Krueger, S.K.; Henderson, M.C.; Williams, D.E. Mammalian flavin-containing monooxygenase (FMO) as a source of hydrogen peroxide (2014), Biochem. Pharmacol., 89, 141-147 .
[Fennema 2016] Fennema, D.; Phillips, I.R.; Shephard, E.A. Trimethylamine and trimethylamine N-oxide, a flavin-containing monooxygenase 3 (FMO3)-mediated host-microbiome metabolic axis implicated in health and disease (2016), Drug Metab. Dispos., 44, 1839-1850 .
[Tanino 2017] Tanino, T.; Bando, T.; Komada, A.; Nojiri, Y.; Okada, Y.; Ueda, Y.; Sakurai, E. Hepatic flavin-containing monooxygenase 3 enzyme suppressed by type 1 allergy-produced nitric oxide (2017), Drug Metab. Dispos., 45, 1189-1196 .
[Taniguchi-Takizawa 2015] Taniguchi-Takizawa, T.; Shimizu, M.; Kume, T.; Yamazaki, H. Benzydamine N-oxygenation as an index for flavin-containing monooxygenase activity and benzydamine N-demethylation by cytochrome P450 enzymes in liver microsomes from rats, dogs, monkeys, and humans (2015), Drug Metab. Pharmacokinet., 30, 64-69 .
[Phillips 2017] Phillips, I.R.; Shephard, E.A. Drug metabolism by flavin-containing monooxygenases of human and mouse (2017), Expert. Opin. Drug Metab. Toxicol., 13, 167-181 .
[Kong 2016] Kong, W.; Li, J.; Yu, Q.; Cang, W.; Xu, R.; Wang, Y.; Ji, W. Two novel flavin-containing monooxygenases involved in biosynthesis of aliphatic glucosinolates (2016), Front. Plant Sci., 7, 1292 .
[Liao 2016] Liao, B.M.; McManus, S.A.; Hughes, W.E.; Schmitz-Peiffer, C. Flavin-containing monooxygenase 3 reduces endoplasmic reticulum stress in lipid-treated hepatocytes (2016), Mol. Endocrinol., 30, 417-428 .
[El-Serafi 2017] El-Serafi, I.; Terelius, Y.; Abedi-Valugerdi, M.; Naughton, S.; Saghafian, M.; Moshfegh, A.; Mattsson, J.; Potacova, Z.; Hassan, M. Flavin-containing monooxygenase 3 (FMO3) role in busulphan metabolic pathway (2017), PLoS ONE, 12, e0187294 .
[Bortolussi 2021] Bortolussi, S.; Catucci, G.; Gilardi, G.; Sadeghi, S.J. N- and S-oxygenation activity of truncated human flavin-containing monooxygenase 3 and its common polymorphic variants (2021), Arch. Biochem. Biophys., 697, 108663 .
[Catucci 2018] Catucci, G.; Bortolussi, S.; Rampolla, G.; Cusumano, D.; Gilardi, G.; Sadeghi, S.J. Flavin-containing monooxygenase 3 polymorphic variants significantly affect clearance of tamoxifen and clomiphene (2018), Basic Clin. Pharmacol. Toxicol., 123, 687-691 .
[Chen 2019] Chen, M.; Guan, B.; Xu, H.; Yu, F.; Zhang, T.; Wu, B. The molecular mechanism regulating diurnal rhythm of flavin-containing monooxygenase 5 in mouse liver (2019), Drug Metab. Dispos., 47, 1333-1342 .
[Veeravalli 2020] Veeravalli, S.; Phillips, I.R.; Freire, R.T.; Varshavi, D.; Everett, J.R.; Shephard, E.A. Flavin-containing monooxygenase 1 catalyzes the production of taurine from hypotaurine (2020), Drug Metab. Dispos., 48, 378-385 .
[Hu 2018] Hu, S.X. Hepatic flavin-containing monooxygenase and aldehyde oxidase activities in male domestic pigs at different ages (2018), Drug Metab. Lett., 12, 125-131 .
[Shimizu 2021] Shimizu, M.; Uehara, S.; Suemizu, H.; Yamazaki, H. In vivo drug interactions of itopride and trimethylamine mediated by flavin-containing monooxygenase 3 in humanized-liver mice (2021), Drug Metab. Pharmacokinet., 37, 100369 .
[Taniguchi-Takizawa 2021] Taniguchi-Takizawa, T.; Kato, N.; Shimizu, M.; Kume, T.; Yamazaki, H. Different substrate elimination rates of model drugs pH-dependently mediated by flavin-containing monooxygenases and cytochromes P450 in human liver microsomes (2021), Drug Metab. Pharmacokinet., 40, 100412 .
[Catucci 2019] Catucci, G.; Gao, C.; Rampolla, G.; Gilardi, G.; Sadeghi, S.J. Uncoupled human flavin-containing monooxygenase 3 releases superoxide radical in addition to hydrogen peroxide (2019), Free Radic. Biol. Med., 145, 250-255 .
[Matsumoto 2021] Matsumoto, K.; Hasegawa, T.; Ohara, K.; Kamei, T.; Koyanagi, J.; Akimoto, M. Role of human flavin-containing monooxygenase (FMO) 5 in the metabolism of nabumetone Baeyer-Villiger oxidation in the activation of the intermediate metabolite, 3-hydroxy nabumetone, to the active metabolite, 6-methoxy-2-naphthylacetic acid in vitro (2021), Xenobiotica, 51, 155-166 .